# PaaR regulon

Organism: Nakamurella multipartita DSM 44233
Source: RegPrecise 3
Regulator type: Transcription factor
Regulation mode: repressor
Size: 10 genes in 2 operons
Method: comparative genomics reconstruction; positions are relative to the first gene's start codon

Regulated operons:
Operon paaA-paaB-paaC-paaD-paaE-Namu_2486-paaZ
  Sites: TCTTACTGACCGTTCGGTCAGT at -70 (score 5.6); ACTGACCGTTCGGTCAGTTACA at -66 (score 5)
  paaA (Namu_2491): Phenylacetate-CoA oxygenase, PaaA subunit
  paaB (Namu_2490): Phenylacetate-CoA oxygenase, PaaB subunit
  paaC (Namu_2489): Phenylacetate-CoA oxygenase, PaaC subunit
  paaD (Namu_2488): Phenylacetate-CoA oxygenase, PaaD subunit
  paaE (Namu_2487): Probable phenylacetic acid degradation NADH oxidoreductase paaE (EC 1.-.-.-)
  Namu_2486: hypothetical protein
  paaZ (Namu_2485): Aldehyde dehydrogenase (EC 1.2.1.3), PaaZ
Operon paaR-paaH-paaI
  Site: ACTGACCGAATGATCGGTCAGC at -43 (score 6)
  paaR (Namu_2483): Transcriptional regulator of phenylacetic acid degradation, TetR family
  paaH (Namu_2482): 3-hydroxybutyryl-CoA dehydrogenase (EC 1.1.1.157)
  paaI (Namu_2481): Phenylacetic acid degradation protein PaaI, thioesterase

Biological process: Phenylacetic acid degradation
Effector: Phenylacetyl-CoA
Regulator family: TetR
Regulator locus tag: Namu_2483
Regulog: PaaR - Frankineae/Propionibacterineae/Pseudonocardiaceae
